# RAD51C-XRCC3 complex

Organism: Homo sapiens

## Subunits
DNA repair protein RAD51 homolog 3 (RAD51C, UniProt O43502). Essential for the homologous recombination (HR) pathway of DNA repair. Involved in the homologous recombination repair (HRR) pathway of double-stranded DNA breaks arising during DNA replication or induced by DNA-damaging agents. Part of the RAD21 paralog protein complexes BCDX2 and CX3 which act at different stages of the BRCA1-BRCA2-dependent HR pathway. Upon DNA damage, BCDX2 seems to act downstream of BRCA2 recruitment and upstream of RAD51 recruitment; CX3 seems to act downstream of RAD51 recruitment; both complexes bind predominantly to the intersection of the four duplex arms of the Holliday junction (HJ) and to junction of replication forks. The BCDX2 complex was originally reported to bind single-stranded DNA, single-stranded gaps in duplex DNA and specifically to nicks in duplex DNA. The BCDX2 subcomplex RAD51B:RAD51C exhibits single-stranded DNA-dependent ATPase activity suggesting an involvement in early stages of the HR pathway. Involved in RAD51 foci formation in response to DNA damage suggesting an involvement in early stages of HR probably in the invasion step. Has an early function in DNA repair in facilitating phosphorylation of the checkpoint kinase CHEK2 and thereby transduction of the damage signal, leading to cell cycle arrest and HR activation. Participates in branch migration and HJ resolution and thus is important for processing HR intermediates late in the DNA repair process; the function may be linked to the CX3 complex. Part of a PALB2-scaffolded HR complex containing BRCA2 and which is thought to play a role in DNA repair by HR. Protects RAD51 from ubiquitin-mediated degradation that is enhanced following DNA damage. Plays a role in regulating mitochondrial DNA copy number under conditions of oxidative stress in the presence of RAD51 and XRCC3. Contributes to DNA cross-link resistance, sister chromatid cohesion and genomic stability. Involved in maintaining centrosome number in mitosis.
DNA repair protein XRCC3 (XRCC3, UniProt O43542). Involved in the homologous recombination repair (HRR) pathway of double-stranded DNA, thought to repair chromosomal fragmentation, translocations and deletions. Part of the RAD21 paralog protein complex CX3 which acts in the BRCA1-BRCA2-dependent HR pathway. Upon DNA damage, CX3 acts downstream of RAD51 recruitment; the complex binds predominantly to the intersection of the four duplex arms of the Holliday junction (HJ) and to junctions of replication forks. Involved in HJ resolution and thus in processing HR intermediates late in the DNA repair process; the function may be linked to the CX3 complex and seems to involve GEN1 during mitotic cell cycle progression. Part of a PALB2-scaffolded HR complex containing BRCA2 and RAD51C and which is thought to play a role in DNA repair by HR. Plays a role in regulating mitochondrial DNA copy number under conditions of oxidative stress in the presence of RAD51 and RAD51C.